sir-2.1-par-5 complex
Organism: Caenorhabditis elegans
Complex Portal accession: CPX-3886

Complex may function in the nucleus to regulate the transcriptional activities of transcription factors such as the forkhead transcription factor FOXO/daf-16 (O16850).

Gene Ontology: nucleus (GO:0005634); maintenance of protein location in nucleus (GO:0051457); regulation of gene expression (GO:0010468)

Components:
1. par-5 (14-3-3-like protein 1, UniProt P41932)
2. sir-2.1 (NAD-dependent protein deacetylase sir-2.1, UniProt Q21921)

Evidence: physical interaction evidence used in manual assertion (ECO:0000353); intact:EBI-2507228